Caption: Drug delivery pathway and therapeutic effect of R-NPs gel in the cheek pouch of the hamster model for oral mucositis. N.D., not detectable.
Paper: Hydrogel Formulations Incorporating Drug Nanocrystals Enhance the Therapeutic Effect of Rebamipide in a Hamster Model for Oral Mucositis. Noriaki Nagai, et al. Pharmaceutics. 2020 Jun;12(6):532. PMC7356607, F7
Pathway figure: Drug delivery pathway and therapeutic effect of R-NPs gel in the cheek pouch of the hamster model for oral mucositis
